Decrease, Oogenesis leads to Reduction, Cumulative fecundity and spawning
Key event relationship 2588, AOP-Wiki
Upstream event: Decrease, Oogenesis
Downstream event: Reduction, Cumulative fecundity and spawning

Part of:
- Deposition of energy leading to population decline via DNA strand breaks and follicular atresia (AOP 216)
- Deposition of energy leading to population decline via DNA strand breaks and oocyte apoptosis (AOP 238)
- Deposition of energy leading to population decline via DNA oxidation and follicular atresia (AOP 299)
- Deposition of energy leading to population decline via DNA oxidation and oocyte apoptosis (AOP 311)